MNXR187067: reaction in the MetaNetX namespace

Reaction: malonyl-CoA + 5 (S)-methylmalonyl-CoA + Rifamycin-Cyc-Pentaketide-Acps + 11 H(+) + 6 NADPH = an undecaketide-[rifamycin-PKS] + 6 CO2 + 6 NADP(+) + 6 CoA + 2 H2O
Mass and charge balanced.
Compounds:
- malonyl-CoA (MNXM1106093; chebi:57384), C24H33N7O19P3S, charge -5, SMILES CC(C)(COP(=O)([O-])OP(=O)([O-])OC[C@H]1O[C@@H](N2C=NC3=C2N=CN=C3N)[C@H](O)[C@@H]1OP(=O)([O-])[O-])[C@@H](O)C(=O)NCCC(=O)NCCSC(=O)CC(=O)[O-]
- (S)-methylmalonyl-CoA (MNXM1107904; chebi:57327), C25H35N7O19P3S, charge -5, SMILES C[C@@H](C(=O)[O-])C(=O)SCCNC(=O)CCNC(=O)[C@H](O)C(C)(C)COP(=O)([O-])OP(=O)([O-])OC[C@H]1O[C@@H](N2C=NC3=C2N=CN=C3N)[C@H](O)[C@@H]1OP(=O)([O-])[O-]
- Rifamycin-Cyc-Pentaketide-Acps (MNXM12892; seedM:cpd28116), C32H43N4O14PS*2, charge 0, SMILES [*][NH2+][C@@H](COP(=O)([O-])OCC(C)(C)[C@@H](O)C(=O)NCCC(=O)NCCSC(=O)C(C)/C=C(\C)C(=O)C1=C(O)C(C)C(O)C2=C1C(=O)C=C(N)C2=O)C([*])=O
- H(+) (MNXM1; mnx:PROTON), H, charge 1, SMILES [H+]
- NADPH (MNXM738702; chebi:57783), C21H26N7O17P3, charge -4, SMILES NC(=O)C1=CN([C@@H]2O[C@H](COP(=O)([O-])OP(=O)([O-])OC[C@H]3O[C@@H](N4C=NC5=C4N=CN=C5N)[C@H](OP(=O)([O-])[O-])[C@@H]3O)[C@@H](O)[C@H]2O)C=CC1
- an undecaketide-[rifamycin-PKS] (MNXM12894; metacycM:Rifamycin-Undecaketide-Acps), C49H72N4O18PS*2, charge -1, SMILES [*]N[C@@H](COP(=O)([O-])OCC(C)(C)[C@@H](O)C(=O)NCCC(=O)NCCSC(=O)/C(C)=C/C=C/[C@H](C)[C@H](O)[C@@H](C)[C@@H](O)[C@@H](C)[C@H](O)[C@H](C)[C@@H](O)C(C)/C=C(\C)C(=O)C1=C(O)C(C)C(O)C2=C1C(=O)C=C(N)C2=O)C([*])=O
- CO2 (MNXM13; chebi:16526), CO2, charge 0, SMILES O=C=O
- NADP(+) (MNXM5; chebi:58349), C21H25N7O17P3, charge -3, SMILES NC(=O)C1=CC=C[N+]([C@@H]2O[C@H](COP(=O)([O-])OP(=O)([O-])OC[C@H]3O[C@@H](N4C=NC5=C4N=CN=C5N)[C@H](OP(=O)([O-])[O-])[C@@H]3O)[C@@H](O)[C@H]2O)=C1
- CoA (MNXM727276; chebi:57287), C21H32N7O16P3S, charge -4, SMILES CC(C)(COP(=O)([O-])OP(=O)([O-])OC[C@H]1O[C@@H](N2C=NC3=C2N=CN=C3N)[C@H](O)[C@@H]1OP(=O)([O-])[O-])[C@@H](O)C(=O)NCCC(=O)NCCS
- H2O (WATER; mnx:WATER), H2O, charge 0, SMILES [H]O[H]

The same reaction in each source database:
- ModelSEED rxn46773: 6 NADPH + 12 H+ + Malonyl-CoA + 5 D-methylmalonyl-CoA + Rifamycin-Cyc-Pentaketide-Acps = 2 H2O + 6 NADP + 6 CoA + 6 CO2 + Rifamycin-Undecaketide-Acps
